Candidate Mus musculus genes, from OCR of the figure and alias matching: Hk, pk, Gapdh, Ps

Caption: Differential regulation and paradoxical role of PMCA in cell death. The PMCA is a high affinity Ca2+ clearance pathway critical for maintaining low resting [Ca2+]i and thus prevention of cytotoxic Ca overload-induced cell death (both necrosis and apoptosis). Inhibition or reduced expression of the PMCA generally increases cell death, whereas activation or overexpression of the PMCA generally inhibits cell death. The PMCA can be directly inhibited by 14-3-3 binding, calpain/caspase cleavage, oxidation by reactive oxygen species (ROS) or by ATP depletion during metabolic stress. However, specific caspase-3 cleavage of the PMCA can remove the autoinihitory CaM-binding domain, resulting in a truncated constitutively active PMCA. Moreover, acidic phospholipids, such as phosphatidylserine (PS) and phosphatidylinositol (PI) can markedly increase the affinity of the PMCA for ATP and Ca2+/CaM, making the PMCA largely insensitive to moderate ATP depletion. Furthermore, glycolytic enzymes can associate with the plasma membrane to form a metabolic complex (metabolon) which provides the PMCA with a privileged ATP supply to the PMCA, even during global ATP depletion. These mechanisms may be important for maintaining survival during severe metabolic stress.
Paper: Metabolic regulation of the PMCA: Role in cell death and survival. Jason I.E. Bruce. Cell Calcium. 2018 Jan;69:28-36. PMC5761718, F3
Pathway figure: Differential regulation and paradoxical role of PMCA in cell death
